Candidate Homo sapiens genes, from OCR of the figure and alias matching: MAVS, TRAF3, IRF3, RNF5, JMJD6, TBK1

Caption: JMJD6 suppresses the RLR sensing pathway by degrading activated IRF3 in an RNF5-dependent manner.
Paper: JMJD6 negatively regulates cytosolic RNA induced antiviral signaling by recruiting RNF5 to promote activated IRF3 K48 ubiquitination. Wei Zhang, et al. PLoS Pathog. 2021 Mar;17(3):e1009366. PMC7971890, F8
Pathway figure: JMJD6 negatively regulates cytosolic RNA induced antiviral signaling by recruiting RNF5 to promote activated IRF3 K48 ubiquitination
